daphnetin
Homo sapiens, Comparative Toxicogenomics Database, MeSH C039952

Daphnetin results in increased expression of protein:
- GCLC, GCLM, HMOX1, NQO1 (PMID 30738023)

Daphnetin results in increased phosphorylation of protein:
- MAPK1, MAPK3 (PMID 30738023)

Daphnetin results in decreased expression of protein:
- KEAP1 (PMID 30738023)

Interactions in context:
- alpha-cyano-(3,4-dihydroxy)-N-benzylcinnamide inhibits the reaction [daphnetin inhibits the reaction [Lipopolysaccharides results in increased expression of BAX protein]] (PMID 37209277)
- daphnetin inhibits the reaction [Lipopolysaccharides results in increased expression of BAX protein] (PMID 37209277)
- daphnetin inhibits the reaction [sodium arsenite results in increased expression of BAX protein] (PMID 30738023)
- REG3A protein inhibits the reaction [daphnetin inhibits the reaction [Lipopolysaccharides results in increased expression of BAX protein]] (PMID 37209277)
- alpha-cyano-(3,4-dihydroxy)-N-benzylcinnamide promotes the reaction [daphnetin inhibits the reaction [Lipopolysaccharides results in decreased expression of BCL2 protein]] (PMID 37209277)
- daphnetin inhibits the reaction [Lipopolysaccharides results in decreased expression of BCL2 protein] (PMID 37209277)
- daphnetin inhibits the reaction [sodium arsenite results in decreased expression of BCL2 protein] (PMID 30738023)
- REG3A protein inhibits the reaction [daphnetin inhibits the reaction [Lipopolysaccharides results in decreased expression of BCL2 protein]] (PMID 37209277)
- alpha-cyano-(3,4-dihydroxy)-N-benzylcinnamide promotes the reaction [daphnetin inhibits the reaction [Lipopolysaccharides results in increased cleavage of CASP3 protein]] (PMID 37209277)
- daphnetin inhibits the reaction [Lipopolysaccharides results in increased cleavage of CASP3 protein] (PMID 37209277)
- REG3A protein inhibits the reaction [daphnetin inhibits the reaction [Lipopolysaccharides results in increased cleavage of CASP3 protein]] (PMID 37209277)
- NFE2L2 protein affects the reaction [daphnetin results in increased expression of HMOX1 protein] (PMID 30738023)
- [sodium arsenite co-treated with daphnetin] results in increased expression of HMOX1 protein (PMID 30738023)
- alpha-cyano-(3,4-dihydroxy)-N-benzylcinnamide promotes the reaction [daphnetin inhibits the reaction [Lipopolysaccharides results in increased secretion of IL1B protein]] (PMID 37209277)
- daphnetin inhibits the reaction [Lipopolysaccharides results in increased secretion of IL1B protein] (PMID 37209277)
- REG3A protein inhibits the reaction [daphnetin inhibits the reaction [Lipopolysaccharides results in increased secretion of IL1B protein]] (PMID 37209277)
- alpha-cyano-(3,4-dihydroxy)-N-benzylcinnamide promotes the reaction [daphnetin inhibits the reaction [Lipopolysaccharides results in increased secretion of IL6 protein]] (PMID 37209277)
- daphnetin inhibits the reaction [Lipopolysaccharides results in increased secretion of IL6 protein] (PMID 37209277)
- REG3A protein inhibits the reaction [daphnetin inhibits the reaction [Lipopolysaccharides results in increased secretion of IL6 protein]] (PMID 37209277)
- alpha-cyano-(3,4-dihydroxy)-N-benzylcinnamide promotes the reaction [daphnetin inhibits the reaction [Lipopolysaccharides results in increased phosphorylation of JAK2 protein]] (PMID 37209277)
- daphnetin inhibits the reaction [Lipopolysaccharides results in increased phosphorylation of JAK2 protein] (PMID 37209277)
- REG3A protein inhibits the reaction [daphnetin inhibits the reaction [Lipopolysaccharides results in increased phosphorylation of JAK2 protein]] (PMID 37209277)
- daphnetin results in increased expression of and affects the localization of NFE2L2 protein (PMID 30738023)
- [sodium arsenite co-treated with daphnetin] results in increased expression of NFE2L2 protein (PMID 30738023)
- daphnetin inhibits the reaction [Lipopolysaccharides results in increased expression of REG3A protein] (PMID 37209277)
- REG3A protein inhibits the reaction [daphnetin inhibits the reaction [Lipopolysaccharides results in increased phosphorylation of STAT3 protein]] (PMID 37209277)
- REG3A protein inhibits the reaction [daphnetin inhibits the reaction [Lipopolysaccharides results in increased secretion of TNF protein]] (PMID 37209277)
- alpha-cyano-(3,4-dihydroxy)-N-benzylcinnamide promotes the reaction [daphnetin inhibits the reaction [Lipopolysaccharides results in increased phosphorylation of STAT3 protein]] (PMID 37209277)
- daphnetin inhibits the reaction [Lipopolysaccharides results in increased phosphorylation of STAT3 protein] (PMID 37209277)
- alpha-cyano-(3,4-dihydroxy)-N-benzylcinnamide promotes the reaction [daphnetin inhibits the reaction [Lipopolysaccharides results in increased secretion of TNF protein]] (PMID 37209277)
- daphnetin inhibits the reaction [Lipopolysaccharides results in increased secretion of TNF protein] (PMID 37209277)

Effects on cell and tissue processes:
- alpha-cyano-(3,4-dihydroxy)-N-benzylcinnamide promotes the reaction [daphnetin inhibits the reaction [Lipopolysaccharides results in increased apoptotic process]], in Caco-2 Cells (PMID 37209277)
- daphnetin inhibits the reaction [Lipopolysaccharides results in increased apoptotic process], in Caco-2 Cells (PMID 37209277)
- daphnetin inhibits the reaction [sodium arsenite results in increased apoptotic process], in Lung, Epithelial Cells, Cell Line (PMID 30738023)
- REG3A protein inhibits the reaction [daphnetin inhibits the reaction [Lipopolysaccharides results in increased apoptotic process]], in Caco-2 Cells (PMID 37209277)
- Buthionine Sulfoximine inhibits the reaction [daphnetin inhibits the reaction [sodium arsenite results in decreased cell growth]], in Lung, Epithelial Cells, Cell Line (PMID 30738023)
- daphnetin inhibits the reaction [sodium arsenite results in decreased cell growth], in Lung, Epithelial Cells, Cell Line (PMID 30738023)
- NFE2L2 protein affects the reaction [daphnetin inhibits the reaction [sodium arsenite results in decreased cell growth]], in Lung, Epithelial Cells, Cell Line (PMID 30738023)
- alpha-cyano-(3,4-dihydroxy)-N-benzylcinnamide promotes the reaction [daphnetin inhibits the reaction [Lipopolysaccharides results in decreased cellular metabolic process]], in Caco-2 Cells (PMID 37209277)
- daphnetin inhibits the reaction [Lipopolysaccharides results in decreased cellular metabolic process], in Caco-2 Cells (PMID 37209277)
- REG3A protein inhibits the reaction [daphnetin inhibits the reaction [Lipopolysaccharides results in decreased cellular metabolic process]], in Caco-2 Cells (PMID 37209277)
- alpha-cyano-(3,4-dihydroxy)-N-benzylcinnamide promotes the reaction [daphnetin inhibits the reaction [[Lipopolysaccharides results in increased detection of oxidative stress] which results in increased abundance of Malondialdehyde]], in Caco-2 Cells (PMID 37209277)
- daphnetin inhibits the reaction [[Lipopolysaccharides results in increased detection of oxidative stress] which results in increased abundance of Malondialdehyde], in Caco-2 Cells (PMID 37209277)
- REG3A protein inhibits the reaction [daphnetin inhibits the reaction [[Lipopolysaccharides results in increased detection of oxidative stress] which results in increased abundance of Malondialdehyde]], in Caco-2 Cells (PMID 37209277)
- Buthionine Sulfoximine inhibits the reaction [daphnetin results in increased glutathione biosynthetic process], in Lung, Epithelial Cells, Cell Line (PMID 30738023)
- daphnetin results in increased glutathione biosynthetic process, in Lung, Epithelial Cells, Cell Line (PMID 30738023)
- NFE2L2 protein affects the reaction [daphnetin results in increased glutathione biosynthetic process], in Lung, Epithelial Cells, Cell Line (PMID 30738023)
- daphnetin results in increased protein import into nucleus, in Lung, Epithelial Cells, Cell Line (PMID 30738023)
- [daphnetin results in increased protein import into nucleus] which affects the localization of NFE2L2 protein, in Lung, Epithelial Cells, Cell Line (PMID 30738023)
- daphnetin inhibits the reaction [sodium arsenite results in increased reactive oxygen species biosynthetic process], in Lung, Epithelial Cells, Cell Line (PMID 30738023)
- alpha-cyano-(3,4-dihydroxy)-N-benzylcinnamide promotes the reaction [daphnetin inhibits the reaction [Lipopolysaccharides results in increased superoxide dismutase activity]], in Caco-2 Cells (PMID 37209277)
- daphnetin inhibits the reaction [Lipopolysaccharides results in increased superoxide dismutase activity], in Caco-2 Cells (PMID 37209277)
- REG3A protein inhibits the reaction [daphnetin inhibits the reaction [Lipopolysaccharides results in increased superoxide dismutase activity]], in Caco-2 Cells (PMID 37209277)
